# pncC

Organism: Escherichia coli K-12 MG1655
Source: RegulonDB 14.5
Location: 2823849-2824346, reverse strand
Promoter sequences: the transcription start is the capital letter

Genes in order:
1. pncC (b2700): NMN aminohydrolase

Transcription units:
- pncC, from promoter pncCp (sigma32), start -48 from pncC, sequence taatcagcttttttctgaatcctcctcgtaaaattgcaacgccaacaccatcttcctgacGaaagtgctatcttgtccggc. Weak evidence.
